Complex: ITGA5-ITGB1-TACSTD2-TLN1 complex
Species: Homo sapiens
Database: CORUM
Description: TACSTD2 and the beta1-integrin associate through their extracellular domains, causing relocalization of beta1-integrin and the beta1-associated molecule talin (TLN1) from focal adhesions to the leading edges. Since the authors did not specify talin, we used TLN1.
Synonyms: Integrin-beta1-TORP2-TLN1 complex
Functions: plasma membrane; regulation of cell-cell adhesion
Disease: TACSTD2 (TROP2) promotes metastatic dissemination of prostate cancer cells and is abundantly expressed in metastasis from human prostate cancer.
Cell line: LNCaP cells
Purification: coimmunoprecipitation; fluorescence microscopy
Reference: PMID 23536555

Subunits (4):
- ITGA5 (integrin subunit alpha 5): Integrin alpha-5
- ITGB1 (integrin subunit beta 1): Integrin beta-1
- TACSTD2 (tumor associated calcium signal transducer 2): Tumor-associated calcium signal transducer 2
- TLN1 (talin 1): Talin-1
